protoporphyrinogen
Danio rerio, Comparative Toxicogenomics Database, MeSH C011539

Interactions in context:
- PPOX protein affects the oxidation of protoporphyrinogen (PMID 18550261)
